Organism: Vibrio parahaemolyticus RIMD 2210633
Source: RegPrecise 3
Regulator type: Transcription factor
Regulation mode: activator (repressor)
Size: 9 genes in 3 operons
Method: comparative genomics reconstruction; positions are relative to the first gene's start codon

Regulated operons:
Operon copA-copG
  Site: ACCTTCCCCTTGATGTAAGGT at -58 (score 5.6)
  copA (VP0758): Copper-translocating P-type ATPase (EC 3.6.3.4)
  copG (VP0757): Predicted metal-binding protein
Operon PF00034
  Site: AGCTTCCCCTTAGGGGAAGCT at 3 (score 5.7)
  PF00034 (VPA1012): Cytochrome c553
Operon VCA0262-VPA0483-cusC-cusB-cusA-cusF
  Site: ACTTTCCCCCTAGGGTAACCT at -72 (score 4.7)
  VCA0262 (VPA0484): Conserved hypothetical protein
  VPA0483: unknown
  cusC (VPA0482): Heavy metal RND efflux outer membrane protein, CzcC family
  cusB (VPA0481): Cobalt/zinc/cadmium efflux RND transporter, membrane fusion protein, CzcB family
  cusA (VPA0480): Cation efflux system protein CusA, transmembrane protein
  cusF (VPA0479): putative blue copper protein

Regulon: CueR regulon
Biological process: Copper resistance
Effector: Copper ion, (Cu+)
Regulator family: MerR
Regulator locus tag: VPA0662
Regulog: CueR - Vibrionales
